Automatic matches of the figure's words to Homo sapiens gene names (unchecked): WNT16, WNT5A, FZD2, BDKRB2, EDN1, GNG13, ADCY3, FZD6, EDNRB, GNB3, WNT5B, EDNRA, WNT9B, GNB5, WNT7B, PRKCZ, JAG1, CCND1, TGFBR2, NOTCH3, SMO, TGFB3, TGFB2

Caption: “Pathways in Cancer” was the most significantly enriched pathway identified in iPathway Guide for the cut bone ends comparison. Biologically relevant protein-protein interactions that are part of this pathway are shown. * marks genes that are also part of the “Hippo Signaling” Pathway. The heat map scale represents log2 fold changes.
Paper: Evaluation of global gene expression in regenerate tissues during Masquelet treatment. Nishant Gohel, et al. J Orthop Res. ;38(10):2120-2130. PMC7494657, F4
Pathway figure: Networks under “Pathways in Cancer” that were enriched in Masquelet bone
